A drug

Properties
- Formula: C14H16BrNO2
- Exact mass: 309.0364
- Mol weight: 310.19

Efficacy
- Antidepressant, Monoamine oxidase A (MAO-A) inhibitor

Targets
- MAOA

Pathways of the targets
- Glycine, serine and threonine metabolism (hsa00260)
- Arginine and proline metabolism (hsa00330)
- Histidine metabolism (hsa00340)
- Tyrosine metabolism (hsa00350)
- Phenylalanine metabolism (hsa00360)
- Tryptophan metabolism (hsa00380)
- Drug metabolism - cytochrome P450 (hsa00982)
- Serotonergic synapse (hsa04726)
- Dopaminergic synapse (hsa04728)

Class
- Neuropsychiatric agent
- DG01568  MAO inhibitor
- DG01558  Monoamine oxidase A inhibitor

Name of this drug: Brofaromine (INN)
KEGG drug D02560
Also called: Consonar (TN)

Classification
- Drug groups > Neuropsychiatric agent > DG01568  MAO inhibitor > DG01558  Monoamine oxidase A inhibitor
- Target-based classification of drugs > Enzymes > Oxidoreductases (EC1) > Amine oxidases > MAOA

Cross-references
- CAS: 63638-91-5
- PubChem: 17396731
- LigandBox: D02560
- NIKKAJI: J240.202E
